EC 2.7.1.144: tagatose-6-phosphate kinase (BRENDA)
Reaction: ATP + D-tagatose 6-phosphate = ADP + D-tagatose 1,6-bisphosphate
Class: Transferases > Transferring phosphorus-containing groups > Phosphotransferases with an alcohol group as acceptor
Synonyms: D-tagatose 6-phosphate kinase, D-tagatose-6-phosphate kinase, Lacc, phosphotagatokinase, tagatose 6-phosphate kinase (phosphorylating)
BRENDA pathways: degradation of sugar alcohols; glycolysis; metabolism of disaccharids
KEGG pathways: Biosynthesis of secondary metabolites; Fructose and mannose metabolism; Galactose metabolism; Glycolysis / Gluconeogenesis; Methane metabolism; Microbial metabolism in diverse environments; Pentose phosphate pathway
MetaCyc pathways: 1,3-propanediol biosynthesis (engineered); D-galactosamine and N-acetyl-D-galactosamine degradation; N-acetyl-D-galactosamine degradation; formaldehyde assimilation II (assimilatory RuMP Cycle); galactitol degradation; glycolysis I (from glucose 6-phosphate); glycolysis II (from fructose 6-phosphate); glycolysis III (from glucose); glycolysis IV; lactose and galactose degradation I

Van Rooijen, R.J.; van Schalkwijk, S.; de Vos, W.M. Molecular cloning, characterization, and nucleotide sequence of the tagatose 6-phosphate pathway gene cluster of the lactose operon of Lactose operon of Lactococcus lactis (1991), J. Biol. Chem., 266, 7176-7181.
Organisms: Lactobacillus delbrueckii subsp. lactis
Protein: subsp. lactis MG1820
Substrates and products: ATP + D-tagatose 6-phosphate -> ADP + D-tagatose 1,6-bisphosphate
Cloning: expression in Escherichia coli

Anderson, R.L.; Bissett, D.L. D-Tagatose-6-phosphate kinase from Staphylococcus aureus (1982), Methods Enzymol., 90, 87-91.
Organisms: Staphylococcus aureus
Natural substrates and products: ATP + D-tagatose 6-phosphate -> ADP + D-tagatose 1,6-bisphosphate (involved in the catabolism of lactose and D-galactose)
Substrates and products: ATP + D-fructose 6-phosphate -> ADP + D-fructose 1,6-bisphosphate; ATP + D-tagatose 6-phosphate -> ADP + D-tagatose 1,6-bisphosphate; GTP + D-tagatose 6-phosphate -> GDP + D-tagatose 1,6-bisphosphate; ITP + D-tagatose 6-phosphate -> IDP + D-tagatose 1,6-bisphosphate; UTP + D-tagatose 6-phosphate -> UDP + D-tagatose 1,6-bisphosphate
Metals and ions: K+ (33.3 mM activates); Rb+ (33.3 mM activates)
Activators (+): NH4+ (33.3 mM activates)
Inhibitors (-): Li+; Na+
KM: 0.016 mM for D-tagatose 6-phosphate (30°C, pH 8.5); 0.15 mM for D-fructose 6-phosphate (30°C, pH 8.5); 0.16 mM for ATP (30°C, pH 8.5); 0.17 mM for ITP (30°C, pH 8.5); 0.4 mM for GTP (30°C, pH 8.5); 0.9 mM for UTP (30°C, pH 8.5)
Specific activity: 17.5 µmol/min/mg
Source tissue: culture condition:D-galactose-grown cell
pH optimum: 8.5

Bissett, D.L.; Anderson, R.L. Lactose and D-galactose metabolism in Staphylococcus aureus. III: Purification and properties of D-tagatose-6-phosphate kinase (1980), J. Biol. Chem., 255, 8745-8749.
Organisms: Staphylococcus aureus
Natural substrates and products: ATP + D-tagatose 6-phosphate -> ADP + D-tagatose 1,6-bisphosphate (inducible by D-galactose); ATP + D-tagatose 6-phosphate -> ADP + D-tagatose 1,6-bisphosphate (involved in the catabolism of lactose and D-galactose)
Substrates and products: ATP + D-fructose 6-phosphate -> ADP + D-fructose 1,6-bisphosphate; ATP + D-tagatose 6-phosphate -> ADP + D-tagatose 1,6-bisphosphate; CTP + D-tagatose 6-phosphate -> CDP + D-tagatose 1,6-bisphosphate; GTP + D-tagatose 6-phosphate -> GDP + D-tagatose 1,6-bisphosphate; ITP + D-tagatose 6-phosphate -> IDP + D-tagatose 1,6-bisphosphate; TTP + D-tagatose 6-phosphate -> TDP + D-tagatose 1,6-bisphosphate; UTP + D-tagatose 6-phosphate -> UDP + D-tagatose 1,6-bisphosphate
Metals and ions: Cd2+ (8% of the activation with Mg2+, at 1.3 mM); Co2+ (54% of the activation with Mg2+, at 1.3 mM); K+ (33.3 mM activates); Mg2+ (absolute requirement for a divalent cation, a Mg2+ : ATP ratio of 2.0-2.5 is required for maximal activity); Mn2+ (27% of the activation with Mg2+, at 1.3 mM); Ni2+ (15% of the activation with Mg2+, at 1.3 mM); Rb+ (33.3 mM activates)
Activators (+): NH4+ (33.3 mM activates)
Inhibitors (-): Li+ (33.3 mM, 65% inhibition); Na+ (33.3 mM, 31% inhibition); NEM; phosphate (at high concentrations)
KM: 0.016 mM for D-tagatose 6-phosphate; 0.15 mM for D-fructose 6-phosphate; 0.16 mM for ATP; 0.17 mM for ITP; 0.4 mM for GTP; 0.9 mM for UTP; 18 mM for CTP; 20 mM for TTP
Specific activity: 17.5 µmol/min/mg
Subunits: dimer (alpha2, 2 * 52000, SDS-PAGE)
Molecular weight: 52000 Da (alpha2, 2 * 52000, SDS-PAGE); 82000 Da (gel filtration)
pH optimum: 7.5 (in potassium phosphate buffer); 8 (in Hepes buffer); 8.5 (in glycylglycine buffer, bicine buffer and Tris buffer)
pH range: 7.5-9.5 (pH 7.5: about 75% of maximal activity, pH 9.5: about 55% of maximal activity, glycylglycine buffer)
Stability: 2-mercaptoethanol stabilizes during purification
Storage: -20°C, 20 mM potassium phosphate buffer, pH 7.5, 20% v/v glycerol, 0.2% v/v 2-mercaptoethanol, stable for several months

Hamilton, I.R.; Lebtag, H. Lactose metabolism by Streptococcus mutans: evidence for induction of the tagatose 6-phosphate pathway (1979), J. Bacteriol., 140, 1102-1104.
Organisms: Streptococcus mutans
Protein: strains: AHT, FA1, Ingbritt, B13 and OMZ65
Natural substrates and products: ATP + D-tagatose 6-phosphate -> ADP + D-tagatose 1,6-bisphosphate (induced by growth on lactose)
Substrates and products: ATP + D-tagatose 6-phosphate -> ADP + D-tagatose 1,6-bisphosphate
Specific activity: 0.02 µmol/min/mg (strain AHT grown on glucose); 0.03 µmol/min/mg (strain B13 grown on lactose); 0.043 µmol/min/mg (strain Ingbritt grown on glucose); 0.045 µmol/min/mg (strain FA1 grown on glucose); 0.05 µmol/min/mg (strain OMZ65 grown on lactose); 0.158 µmol/min/mg (strain Ingbritt grown on galactose); 0.177 µmol/min/mg (strain AHT grown on galactose); 0.24 µmol/min/mg (strain Ingbritt grown on lactose); 0.247 µmol/min/mg (strain FA1 grown on lactose); 0.374 µmol/min/mg (strain AHT grown on lactose); 0.477 µmol/min/mg (strain FA1 grown on galactose)

Schleifer, K.H.; Hartinger, A.; Götz, F. Occurence of D-tagatose-6-phosphate pathway of D-galactose metabolism among Staphylococci (1978), FEMS Microbiol. Lett., 3, 9-11.
Organisms: no activity in Lactobacillus plantarum, no activity in Streptococcus faecalis, Staphylococcus aureus, Staphylococcus epidermidis, Staphylococcus hominis
Substrates and products: ATP + D-tagatose 6-phosphate -> ADP + D-tagatose 1,6-bisphosphate [Staphylococcus aureus, Staphylococcus epidermidis, Staphylococcus hominis]
Specific activity: 0.144 µmol/min/mg (grown on galactose) [Staphylococcus aureus]; 0.212 µmol/min/mg (grown on galactose) [Staphylococcus hominis]; 0.303 µmol/min/mg (grown on galactose) [Staphylococcus epidermidis]

Jagusztyn-Krynicka, E.K.; Hansen, J.B.; Crow, V.L.; Thomas, T.D.; Honeyman, A.L.; Curtiss, R.III. Streptococcus mutans serotype c tagatose 6-phosphate pathway gene cluster (1992), J. Bacteriol., 174, 6152-6158.
Organisms: Streptococcus mutans
Molecular weight: 34000 Da
Cloning: expression in Escherichia coli

Miallau, L.; Hunter, W.N.; McSweeney, S.M.; Leonard, G.A. Structures of Staphylococcus aureus D-tagatose-6-phosphate kinase implicate domain motions in specificity and mechanism (2007), J. Biol. Chem., 282, 19948-19957.
Organisms: Staphylococcus aureus
Protein: lacC (P0A0B9)
Reaction and mechanism: ATP + D-tagatose 6-phosphate = ADP + D-tagatose 1,6-bisphosphate (mechanism suggested)
Natural substrates and products: ATP + D-tagatose 6-phosphate -> ADP + D-tagatose 1,6-bisphosphate (second step of the D-tagatose-6-phosphate pathway which is the direct catabolic pathway for lactose)
Cofactors: ATP
Metals and ions: Mg2+ (required, two ions bound to the active site when substrate and cofactor are bound)
Variants: L124M/L125M (wild-type protein give crystals that diffracte only to low resolution, the SeMet double mutant protein produced much more ordered crystals)
Subunits: dimer (gel filtration data, crystal structure analysis, two monomers associate via interactions between their lid domains, which come together to form a beta-barrel structure known as a beta-clasp)
Crystal structure: high resolution structures of D-tagatose-6-phosphate kinase (LacC) in two crystal forms. The structures define LacC in apoform, in binary complexes with ADP or the cofactor analogue adenosine 5'-(beta,gamma-imino)triphosphate, and in a ternary complex with adenosine 5'-(beta,gamma-imino)triphosphate and D-tagatose-6-phosphate. LacC adopts a closed structure required for phosphoryl transfer only when both substrate and co-factor are bound; native and L124M, L125M double mutant crystallized by hanging drop vapor diffusion method in apoform, in binary complexes with ADP or the cofactor analogue AMP-PNP, and in a ternary complex with AMP-PNP and D-tagatose-6-phosphate, wild-type protein give crystals that diffracte only to low resolution, the SeMet double mutant protein produced much more ordered crystals
Cloning: expression in Escherichia coli; native enzyme and L124M, L125M double mutant expressed in Escherichia coli BL21(DE3)
Purification: native and mutant protein from Escherichia coli
Names used: D-tagatose-6-phosphate kinase; Lacc; Lacc (belongs to the pfkB family of carbohydrate kinases, which form a subset of the ribokinase superfamily); phosphotagatokinase

Schoenenberger, B.; Kind, S.; Meier, R.; Eggert, T.; Obkircher, M.; Wohlgemuth, R. Efficient biocatalytic synthesis of D-tagatose 1,6-diphosphate by LacC-catalysed phosphorylation of D-tagatose 6-phosphate (2020), Biocatal. Biotransform., 38, 53-63 .
Organisms: Lactococcus lactis subsp. lactis
Protein: lacC (P23391)
Natural substrates and products: ATP + D-tagatose 6-phosphate -> ADP + D-tagatose 1,6-bisphosphate
Substrates and products: enzyme efficient biocatalytic synthesis system is developed for the phosphorylation of D-tagatose 6-phosphate at its C1-position using the recombinant D-tagatose 6-phosphate kinase and the phosphoenolpyruvate/pyruvate kinase-system for ATP regeneration. This straightforward and scalable one-step biocatalytic synthesis of D-tagatose 1,6-diphosphate is successfully scaled up to the gram scale. Method evaluation and optimization, production analysis by NMR spectroscopy, overview
Cofactors: ATP
Metals and ions: Mg2+ (required)
Function: metabolism (D-tagatose 1,6-diphosphate is an important metabolite which can be formed via the classical tagatose 6-phosphate pathway or via the tagatose 1-phosphate pathway); physiological function (enzyme LacC catalyses the efficient biocatalytic synthesis of D-tagatose 1,6-diphosphate via phosphorylation of D-tagatose 6-phosphate)
pH optimum: 7.5 (assay at)
Temperature optimum: 25 °C (assay at)
Cloning: gene lacC, codon-optimized, recombinant expression in Escherichia coli strain BL21(DE3)
Purification: recombinant enzyme from Escherichia coli strain BL21(DE3)
Names used: D-tagatose 6-phosphate kinase; Lacc